55 reactions in ModelSEED biochemistry, ordered through shared intermediates.

1. NADP + Formate <=> NADPH + CO2
  formate:NADP+ oxidoreductase, rxn00103; EC 1.17.1.10, 1.2.1.43
2. ATP + CoA + Acetate <=> PPi + AMP + Acetyl-CoA
  Acetate:CoA ligase (AMP-forming), rxn00175; EC 6.2.1.1; dG'0 -1.4 +/- 0.5 kcal/mol (openTECR)
3. Phosphate + Acetyl-CoA <=> CoA + Acetylphosphate
  acetyl-CoA:phosphate acetyltransferase, rxn00173; EC 2.3.1.8; dG'0 2.9 +/- 0.2 kcal/mol (openTECR)
4. ATP + Acetate <=> ADP + Acetylphosphate
  ATP:acetate phosphotransferase, rxn00225; EC 2.7.2.1, 2.7.2.15; dG'0 3.2 +/- 0.4 kcal/mol (openTECR)
5. NADP + Isocitrate <=> NADPH + CO2 + 2-Oxoglutarate
  Isocitrate:NADP+ oxidoreductase (decarboxylating), rxn00198; EC 1.1.1.42
6. NADP + D-threo-Isocitric acid <=> NADPH + CO2 + 2-Oxoglutarate
  Isocitrate:NADP+ oxidoreductase (decarboxylating), rxn15022; EC 1.1.1.42
7. NADP + D-erythro-Isocitric acid <=> NADPH + CO2 + 2-Oxoglutarate
  Isocitrate:NADP+ oxidoreductase (decarboxylating), rxn15023; EC 1.1.1.42
8. NAD + L-Malate <=> NADH + Oxaloacetate + H+
  (S)-malate:NAD+ oxidoreductase, rxn00248; EC 1.1.1.299, 1.1.1.37; dG'0 5.6 +/- 1.1 kcal/mol (openTECR)
9. ATP + CoA + Citrate <=> ADP + Phosphate + Acetyl-CoA + Oxaloacetate
  acetyl-CoA:oxaloacetate C-acetyltransferase [(pro-S)-carboxymethyl-forming, ADP-phosphorylating], rxn00257; EC 2.3.3.8; dG'0 -0.1 +/- 0.0 kcal/mol (openTECR)
10. 2 Acetyl-CoA <=> CoA + Acetoacetyl-CoA
  Acetyl-CoA:acetyl-CoA C-acetyltransferase, rxn00178; EC 2.3.1.9; dG'0 5.7 +/- 0.6 kcal/mol (openTECR)
11. NAD + (S)-3-Hydroxybutyryl-CoA <=> NADH + H+ + Acetoacetyl-CoA
  (S)-3-Hydroxybutanoyl-CoA:NAD+ oxidoreductase, rxn01451; EC 1.1.1.211, 1.1.1.35; dG'0 2.1 +/- 1.7 kcal/mol (openTECR)
12. ATP + CoA + Succinate <=> ADP + Phosphate + Succinyl-CoA
  Succinate:CoA ligase (ADP-forming), rxn00285; EC 6.2.1.5; dG'0 0.8 +/- 0.0 kcal/mol (openTECR)
13. Succinyl-CoA + L-Malate <=> Succinate + Malyl-CoA
  succinyl-CoA:malate CoA-transferase, rxn00286; EC 2.8.3.-, 2.8.3.22; dG'0 -1.0 +/- 2.0 kcal/mol (dGPredictor)
14. Malyl-CoA <=> Acetyl-CoA + Glyoxalate
  (3S)-3-carboxy-3-hydroxypropanoyl-CoA glyoxylate-lyase (acetyl-CoA-forming), rxn00331; EC 4.1.3.24; dG'0 3.5 +/- 0.0 kcal/mol (openTECR)
15. ATP + Acetyl-CoA + H2CO3 <=> ADP + Phosphate + H+ + Malonyl-CoA
  Acetyl-CoA:carbon-dioxide ligase (ADP-forming), rxn00533; EC 6.4.1.2; dG'0 -2.0 +/- 0.4 kcal/mol (eQuilibrator)
16. L-methylmalonyl-CoA <=> Succinyl-CoA
  (R)-Methylmalonyl-CoA CoA-carbonylmutase, rxn00602; EC 5.4.99.2; dG'0 -1.8 +/- 0.1 kcal/mol (openTECR)
17. CO2 + H+ + Succinyl-CoA + 2 Reducedferredoxin <=> CoA + 2-Oxoglutarate + 2 Oxidizedferredoxin
  2-oxoglutarate:ferredoxin oxidoreductase (decarboxylating), rxn14048; EC 1.2.7.3
18. H2O + CO + Oxidizedferredoxin <=> CO2 + 3 H+ + Reducedferredoxin
  carbon-monoxide,water:ferredoxin oxidoreductase, rxn07189; EC 1.2.7.4
19. CO2 + Acetyl-CoA + H+ + 2 Reducedferredoxin <=> CoA + Pyruvate + 2 Oxidizedferredoxin
  pyruvate:ferredoxin 2-oxidoreductase (CoA-acetylating), rxn13974; EC 1.2.7.-, 1.2.7.1
20. H2O + ATP + Pyruvate <=> Phosphate + AMP + Phosphoenolpyruvate + 2 H+
  ATP:pyruvate,water phosphotransferase, rxn00147; EC 2.7.9.2; dG'0 -2.5 +/- 0.0 kcal/mol (openTECR)
21. H2O + CO2 + Phosphoenolpyruvate => Phosphate + Oxaloacetate + H+
  phosphate:oxaloacetate carboxy-lyase (adding phosphate;phosphoenolpyruvate-forming), rxn00251; EC 4.1.1.31
22. ATP + Pyruvate + H2CO3 <=> ADP + Phosphate + Oxaloacetate + H+
  Pyruvate:carbon-dioxide ligase (ADP-forming), rxn00250; EC 6.4.1.1; dG'0 -0.8 +/- 0.7 kcal/mol (openTECR)
23. (3S)-Citryl-CoA <=> Acetyl-CoA + Oxaloacetate
  (3S)-citryl-CoA oxaloacetate-lyase (acetyl-CoA-forming), rxn00259; EC 4.1.3.34; dG'0 3.3 +/- 0.5 kcal/mol (eQuilibrator)
24. L-Citramalyl-CoA <=> Pyruvate + Acetyl-CoA
  (3S)-citramalyl-CoA pyruvate-lyase (acetyl-CoA-forming), rxn00177; EC 4.1.3.24, 4.1.3.25; dG'0 3.1 +/- 0.4 kcal/mol (eQuilibrator)
25. ATP + Phosphate + Pyruvate <=> PPi + AMP + Phosphoenolpyruvate + H+
  ATP:pyruvate,phosphate phosphotransferase, rxn00151; EC 2.7.9.1; dG'0 3.9 +/- 1.5 kcal/mol (openTECR)
26. L-Malate <=> H2O + Fumarate
  (S)-malate hydro-lyase (fumarate-forming), rxn00799; EC 4.2.1.2; dG'0 0.9 +/- 0.1 kcal/mol (openTECR)
27. Fumarate + FADH2 => FAD + Succinate
  Succinate:(acceptor) oxidoreductase, rxn00288; EC 1.3.99.1
28. ATP + CoA + Citrate <=> ADP + Phosphate + (3S)-Citryl-CoA
  Citrate:CoA ligase (ADP-forming), rxn00971; EC 6.2.1.18; dG'0 -1.7 +/- 0.5 kcal/mol (eQuilibrator)
29. Citrate <=> H2O + cis-Aconitate
  citrate hydro-lyase (cis-aconitate-forming), rxn00974; EC 4.2.1.3, 4.2.1.4; dG'0 1.8 +/- 0.1 kcal/mol (openTECR)
30. Isocitrate <=> H2O + cis-Aconitate
  isocitrate hydro-lyase (cis-aconitate-forming), rxn01388; EC 4.2.1.3; dG'0 0.4 +/- 0.1 kcal/mol (openTECR)
31. D-threo-Isocitric acid <=> H2O + cis-Aconitate
  isocitrate hydro-lyase (cis-aconitate-forming), rxn15280; EC 4.2.1.3; dG'0 0.4 +/- 0.1 kcal/mol (openTECR)
32. D-erythro-Isocitric acid <=> H2O + cis-Aconitate
  isocitrate hydro-lyase (cis-aconitate-forming), rxn15281; EC 4.2.1.3; dG'0 0.4 +/- 0.1 kcal/mol (openTECR)
33. L-methylmalonyl-CoA <=> D-methylmalonyl-CoA
  Methylmalonyl-CoA epimerase, rxn01996; EC 5.1.99.1; dG'0 -0.0 +/- 0.0 kcal/mol (openTECR)
34. ATP + Propionyl-CoA + H2CO3 <=> ADP + Phosphate + H+ + D-methylmalonyl-CoA
  Propanoyl-CoA:carbon-dioxide ligase (ADP-forming), rxn01355; EC 6.4.1.3; dG'0 1.0 +/- 2.8 kcal/mol (openTECR)
35. (S)-3-Hydroxybutyryl-CoA <=> H2O + Crotonyl-CoA
  (S)-3-Hydroxybutanoyl-CoA hydro-lyase, rxn02167; EC 4.2.1.-, 4.2.1.17, 4.2.1.55; dG'0 0.8 +/- 0.3 kcal/mol (openTECR)
36. 3-Butenoyl-CoA <=> Crotonyl-CoA
  Vinylacetyl-CoA delta3-delta2-isomerase, rxn02171; EC 5.3.3.3; dG'0 -2.5 +/- 0.8 kcal/mol (eQuilibrator)
37. 3-Hydroxypropanoyl-CoA <=> H2O + Acrylyl-CoA
  3-Hydroxypropionyl-CoA hydro-lyase, rxn02181; EC 4.2.1.116, 4.2.1.17; dG'0 0.7 +/- 0.5 kcal/mol (eQuilibrator)
38. NADPH + H+ + Acrylyl-CoA => NADP + Propionyl-CoA
  propanoyl-CoA:NADP+ 2-oxidoreductase, rxn00668; EC 1.3.1.-, 1.3.1.84
39. Glyoxalate + Propionyl-CoA <=> L-erythro-3-Methylmalyl-CoA
  L-erythro-3-Methylmalyl-CoA glyoxylate-lyase (propanoyl-CoA-forming), rxn00682; EC 4.1.3.24
40. L-erythro-3-Methylmalyl-CoA <=> H2O + Mesaconyl-CoA
  R05076, rxn03440; EC 4.2.1.148; dG'0 -0.2 +/- 0.5 kcal/mol (eQuilibrator)
41. Mesaconyl-CoA <=> Mesaconyl-C4-CoA
  mesaconyl-CoA C1,C4-CoA-mutase, rxn16143; EC 2.8.3.-, 5.4.1.3; dG'0 0.0 +/- 0.0 kcal/mol (eQuilibrator)
42. H2O + Mesaconyl-C4-CoA <=> L-Citramalyl-CoA
  (3S)-citramalyl-CoA hydro-lyase (mesaconyl-C4-CoA-forming), rxn16142; EC 4.2.1.153; dG'0 -1.6 +/- 0.5 kcal/mol (eQuilibrator)
43. NAD + 5-Methyltetrahydrofolate <=> NADH + H+ + 5-10-Methylenetetrahydrofolate
  5-methyltetrahydrofolate:NAD+ oxidoreductase, rxn04954; EC 1.5.1.20
44. NADP + 5-10-Methylenetetrahydrofolate <=> NADPH + 5-10-Methenyltetrahydrofolate
  5,10-methylenetetrahydrofolate:NADP+ oxidoreductase, rxn00907; EC 1.5.1.5; dG'0 1.2 +/- 0.0 kcal/mol (openTECR)
45. H2O + 5-10-Methenyltetrahydrofolate <=> H+ + 10-Formyltetrahydrofolate
  5,10-Methenyltetrahydrofolate 5-hydrolase (decyclizing), rxn01211; EC 3.5.4.9; dG'0 -0.4 +/- 1.3 kcal/mol (openTECR)
46. ATP + Formate + Tetrahydrofolate <=> ADP + Phosphate + 10-Formyltetrahydrofolate
  Formate:tetrahydrofolate ligase (ADP-forming), rxn00690; EC 6.3.4.3; dG'0 -2.3 +/- 0.0 kcal/mol (openTECR)
47. H+ + 5-Methyltetrahydrofolate + Corrinoid <=> Tetrahydrofolate + Methylcorrinoid
  5-Methyltetrahydrofolate:Corrinoid Co-methyltransferase, rxn06149; EC 2.1.1.-, 2.1.1.258, 2.3.1.169
48. ATP + CoA + 4-Hydroxybutanoate <=> PPi + AMP + 4-Hydroxybutyryl-CoA
  4-hydroxybutyrate:CoA ligase (AMP-forming), rxn16139; EC 6.2.1.-, 6.2.1.40; dG'0 -3.2 +/- 1.6 kcal/mol (dGPredictor)
49. 4-Hydroxybutyryl-CoA <=> H2O + 3-Butenoyl-CoA
  4-hydroxybutanoyl-CoA hydro-lyase, rxn03642; EC 4.2.1.120; dG'0 0.7 +/- 0.5 kcal/mol (eQuilibrator)
50. NADP + 4-Hydroxybutanoate <=> NADPH + H+ + 4-Oxobutanoate
  R09281, rxn16141; EC 1.1.1.-, 1.1.1.co, 1.2.1.16; dG'0 0.8 +/- 0.0 kcal/mol (openTECR)
51. NADPH + H+ + Succinyl-CoA <=> NADP + CoA + 4-Oxobutanoate
  succinate-semialdehyde:NADP+ oxidoreductase (CoA-acylating), rxn16140; EC 1.2.1.76; dG'0 2.0 +/- 0.7 kcal/mol (eQuilibrator)
52. PPi + AMP + 3-Hydroxypropanoyl-CoA <=> ATP + CoA + Hydracrylic acid
  3-hydroxypropionate:CoA ligase (AMP-forming), rxn16146; EC 6.2.1.36
53. NADP + Hydracrylic acid <=> NADPH + H+ + 3-Oxopropanoate
  3-hydroxypropionate:NADP+ oxidoreductase, rxn16149; EC 1.1.1.-, 1.1.1.298; dG'0 2.9 +/- 2.1 kcal/mol (dGPredictor)
54. NADP + CoA + 3-Oxopropanoate <=> NADPH + H+ + Malonyl-CoA
  3-oxopropanoate:NADP+ oxidoreductase (CoA-malonylating), rxn00532; EC 1.2.1.-, 1.2.1.18, 1.2.1.75
55. CoA + CO + 5-Methyltetrahydrofolate => Acetyl-CoA + H+ + Tetrahydrofolate
  unnamed reaction, rxn40099

Name of this KEGG pathway: Carbon fixation pathways in prokaryotes